30S ribosomal protein S12 (rpsL, PA4268); also called str

Organism: Pseudomonas aeruginosa PAO1
Location: Cytoplasmic
General function: cellular protein metabolic process, translation
Specific function: structural constituent of ribosome

Gene Ontology:
Component: intracellular; ribosome
Function: structural constituent of ribosome
Process: cellular protein metabolic process; translation